One subsystem of Casini2022 - genome scale metabolic model (iMTD22IC) of Methanothermobacter thermautotrophicus Delta H (BioModels MODEL2211290001), a genome-scale metabolic model of Methanothermobacter thermautotrophicus str. Delta H: 3 reactions and 3 genes.

- TRNA(Cys), tRNA molecule of cysteine + O-Phospho-L-serine, Phosphoserine, 3-phospho-L-serine + ATP → L-SEP-tRNACys, O-Phosphoseryl-tRNA(Cys) + AMP + Diphosphate + Intracellular proton, H+_c in the cytosol. Sep(R)S: O-phosphoserine--tRNA(Cys) ligase (EC 6.1.1.27), encoded by ISG35_07165.
- L-SEP-tRNACys, O-Phosphoseryl-tRNA(Cys) + Hydrogen sulfide + Intracellular proton, H+_c ⇌ L-Cysteinyl-tRNA(Cys) + Phosphate in the cytosol. SepCysS: O-phospho-L-seryl-tRNA:Cys-tRNA synthase (EC 2.5.1.73), encoded by ISG35_05060.
- L-Cysteinyl-tRNA(Cys) + H2O ⇌ L-Cysteine + TRNA(Cys), tRNA molecule of cysteine + Intracellular proton, H+_c in the cytosol. Pth: Peptidyl-tRNA hydrolase (cysteine) (EC 3.1.1.29), encoded by ISG35_08130.

Genes: ISG35_07165, ISG35_05060, ISG35_08130

Subsystem: Amino Acids (Cysteine)